A KEGG ortholog group

Pathways:
- Amyotrophic lateral sclerosis (map05014)

Diseases:
- Amyotrophic lateral sclerosis (ALS) (H00058)
- Ataxia with ocular apraxia (H00848)
- Autosomal recessive spinocerebellar ataxias (H01891)
- Autosomal recessive spinocerebellar ataxias with axonal neuropathy (H02573)

Functional classification:
- KEGG Orthology (KO) > Brite Hierarchies > Protein families: genetic information processing > Transcription machinery
- Enzymes > 5. Isomerases > 5.6  Isomerases altering macromolecular conformation > 5.6.2  Enzymes altering nucleic acid conformation > 5.6.2.3  DNA 5'-3' helicase
- Enzymes > 5. Isomerases > 5.6  Isomerases altering macromolecular conformation > 5.6.2  Enzymes altering nucleic acid conformation > 5.6.2.5  RNA 5'-3' helicase
- Transcription machinery > Eukaryotic type > RNA polymerase II system > Other transcription-related factors > Transcription termination factor

The ortholog described above: ATP-dependent RNA/DNA helicase, senataxin
KEGG ortholog K10706
Symbol: SETX, ALS4, SEN1
EC: 5.6.2.5, 5.6.2.3

Genes in model organisms:
- Homo sapiens (human): SETX
- Mus musculus (house mouse): Setx
- Drosophila melanogaster (fruit fly): Setx
- Saccharomyces cerevisiae (budding yeast): SEN1
- Arabidopsis thaliana (thale cress): AT2G19120, AT4G30100
- Rattus norvegicus (rat): Setx
- Danio rerio (zebrafish): setx
- Schizosaccharomyces pombe (fission yeast): dbl8, sen1
- Oryza sativa japonica (Japanese rice): 4347996

Cross-references:
- GO: 0033678

References:
- Ursic D et al. Multiple protein/protein and protein/RNA interactions suggest roles for yeast DNA/RNA helicase Sen1p in transcription, transcription-coupled DNA repair and RNA processing. Nucleic Acids Res 32:2441-52 (2004) doi:10.1093/nar/gkh561
- De Amicis A et al. Role of senataxin in DNA damage and telomeric stability. DNA Repair (Amst) 10:199-209 (2011) doi:10.1016/j.dnarep.2010.10.012
- Moreira MC et al. Senataxin, the ortholog of a yeast RNA helicase, is mutant in ataxia-ocular apraxia 2. Nat Genet 36:225-7 (2004) doi:10.1038/ng1303
